Aminopyrine
Rattus norvegicus, Comparative Toxicogenomics Database, MeSH D000632

Effects on cell and tissue processes:
- Aminopyrine inhibits the reaction [[Flavin Mononucleotide co-treated with Sodium Chloride co-treated with Edetic Acid co-treated with ammonium ferrous sulfate co-treated with NADP metabolite co-treated with Enzymes and Coenzymes] results in increased lipid oxidation] (PMID 106178)
- Aminopyrine inhibits the reaction [[[Flavin Mononucleotide co-treated with Sodium Chloride co-treated with Edetic Acid co-treated with ammonium ferrous sulfate co-treated with NADP metabolite co-treated with Enzymes and Coenzymes] results in increased lipid oxidation] which results in increased abundance of Malondialdehyde] (PMID 106178)
